2-stage microfermentation protocols
2-Stage microfermentations. Shuai Li, et al. Metab Eng Commun. 2024 Jun;18(NA). PMC11043886, F1

An overview of the 2-stage microfermentation protocols. a) An overview of the 2-stage autoinduction microfermentation protocol. (i) Overnight (16 h) cultures in LB (Lennox formulation) are used to (ii) inoculate a new microtiter plate containing rich Autoinduction Broth at 1% v/v (AB or AB2). (iii) A time course of the autoinduction culture. Cells (biomass) grow and consume phosphate, which is depleted upon entry into stationary phase. Upon phosphate depletion, low phosphate inducible promoters are activated leading to expression of a target protein or metabolic pathway of interest, which in turn leads to accumulation of the target protein or metabolite. (v) After production cells or supernatants are harvested by centrifugation. b) An overview of the 2-stage wash microfermentation protocol. (i) Again overnight (16 h) cultures in LB (Lennox formulation) are used to (ii) inoculate a new microtiter plate, in this case containing SM10++ media. SM10++ is a minimal media supplemented with yeast extract and casamino acids in order to reduce the lag of cell growth in LB. (iii) A time course of the SM10 ++ culture. Cells (biomass) grow and consume phosphate, which is not depleted. (iv) Cells are grown to mid-exponential phase (OD600nm 5–10), which usually takes ∼ 16 h. (v) Cells are harvested by centrifugation washed with SM10 No phosphate media to remove phosphate and normalized to a target optical density (usually OD600nm ∼ 1), which begins the phosphate depleted production phase. (vi) A time course of the SM10 No phosphate culture. Cells usually undergo ∼1 doubling, coincident with induction of low phosphate inducible promoters leading to expression of a target protein or metabolic pathway of interest, which in turn leads to accumulation of the target protein or metabolite. (v) After production cells or supernatants are harvested by centrifugation

Possible Homo sapiens genes, matched automatically to the figure's text: FBLIM1, GOPC, ATN1, HARS1, SRSF5, HGS, APP, SUCLA2, WASH6P, WASHC1, COX8A
